MNXR112949: sulfite:O-phospho-L-serine sulfotransferase (phosphate-hydrolysing, L-cysteate-forming)

Reaction: O-phospho-L-serine (MNXM1094062) + H(+) (MNXM1) + sulfite (MNXM726339) = L-cysteate (MNXM713) + phosphate (MNXM9)
Mass and charge balanced.
EC numbers: 2.5.1.76 (cysteate synthase)

The same reaction in each source database:
- KEGG R09530 (sulfite:O-phospho-L-serine sulfotransferase (phosphate-hydrolysing, L-cysteate-forming); O-phospho-L-serine:sulfite 2-amino-2-carboxyethyltransferase): O-Phospho-L-serine + Sulfite <=> L-Cysteate + Orthophosphate
- MetaCyc RXN-11108: H+ + O-phospho-L-serine + sulfite => L-cysteate + phosphate
- Rhea 26486: O-phospho-L-serine + sulfite + H(+) = L-cysteate + phosphate
- SABIO-RK 13216: O-Phospho-L-serine + Sulfite = Phosphate + L-Cysteate
- ModelSEED rxn16371 (sulfite:O-phospho-L-serine sulfotransferase (phosphate-hydrolysing, L-cysteate-forming); O-phospho-L-serine:sulfite 2-amino-2-carboxyethyltransferase; R09530; cysteate synthase; sulfite:O-phospho-L-serine sulfotransferase (phosphate-hydrolysing, L-cysteate-forming).): Sulfite + phosphoserine = Phosphate + L-Cysteate
